Metabolic pathways (SABIO-RK pathway) (part 9 of 16)

1393. ATP + H2O + L-Phenylalanine <-> Diphosphate + AMP + D-Phenylalanine
1394. NAD+ + H2O + L-Phenylalanine <-> NADH + H+ + NH3 + Phenylpyruvate
   phenylalanine dehydrogenase (EC 1.4.1.20): Bacillus badius pdh (Q59224); Lysinibacillus sphaericus pdh (P23307); Thermoactinomyces intermedius pdh (P22823)
1395. Phenylpropanoate <-> 3-(3-Hydroxy-phenyl)-propanoic acid
1396. NAD+ + Phenylpropanoate <-> NADH + H+ + trans-Cinnamate
1397. NADP+ + 7alpha-Hydroxy-5beta-cholestan-3-one <-> H+ + NADPH + 7alpha-Hydroxycholest-4-en-3-one
   Delta4-3-oxosteroid 5beta-reductase (EC 1.3.1.3): Rattus norvegicus
1398. NADP+ + 3alpha,7alpha,12alpha-Trihydroxy-5beta-cholestane <-> H+ + NADPH + 7alpha,12alpha-Dihydroxy-5beta-cholestan-3-one
   3alpha-hydroxysteroid dehydrogenase (A-specific) (EC 1.1.1.213): Rattus norvegicus Akr1c9 (P23457)
1399. NAD+ + 3alpha,7alpha,12alpha-Trihydroxy-5beta-cholestane <-> NADH + H+ + 7alpha,12alpha-Dihydroxy-5beta-cholestan-3-one
1400. UDP-D-glucose + Pelargonidin <-> UDP + Pelargonidin 3-O-glucoside
   Hexosyltransferases (EC 2.4.1): Medicago truncatula UGT78G1 (A6XNC6)
1401. UDPglucose + Pelargonidin <-> UDP + Pelargonidin 3-O-glucoside
1402. 4 H2O + O2 + 4 Sulfur <-> 2 H+ + 2 Hydrogen sulfide + 2 HSO3-
1403. ATP + Sulfate <-> Diphosphate + Adenylylsulfate
   sulfate adenylyltransferase (EC 2.7.7.4): Escherichia coli cysD (P21156), cysN (P23845); Homo sapiens PAPSS1 (O43252); Penicillium chrysogenum met3 (Q12650); Saccharomyces cerevisiae; Spinacia oleracea
   inhibitors (-): ADP; AMP; Adenosine 3',5'-bisphosphate; Adenosine 5'-monosulfate; Adenosine 5'-phosphoramidate; Chlorate; NAD+; beta-Fluoro-ADP; beta-Methylene adenylylsulfate
   cofactors: Mg2+
1404. Sulfate + S-Glutathionyl-L-cysteine <-> Reduced glutathione + S-Sulfo-L-cysteine
1405. ADP + Sulfate <-> Phosphate + Adenylylsulfate
1406. Sulfate + L-Cystine <-> L-Cysteine + S-Sulfo-L-cysteine
1407. L-Serine + 5,6,7,8-Tetrahydromethanopterin <-> H2O + Glycine + 5,10-Methylenetetrahydromethanopterin
1408. L-Serine + Phosphatidylcholine <-> Choline + Phosphatidylserine
1409. L-Serine + (3-Indolyl)-glycerol phosphate <-> D-Glyceraldehyde 3-phosphate + H2O + L-Tryptophan
   tryptophan synthase (EC 4.2.1.20): Escherichia coli trpA (P0A877), trpB (P0A879)
1410. L-Serine + L-Homocysteine <-> H2O + L-Cystathionine
   cystathionine beta-synthase (EC 4.2.1.22): Aeropyrum pernix; Homo sapiens CBS (P35520); Rattus norvegicus; Saccharomyces cerevisiae
   activators (+): S-Adenosyl-L-methionine
   cofactors: Pyridoxal phosphate
1411. L-Serine + Indole <-> H2O + L-Tryptophan
   tryptophan synthase (EC 4.2.1.20): Escherichia coli trpA (P0A877), trpB (P0A879); Thermotoga maritima
1412. L-Serine + Phosphatidylethanolamine <-> Ethanolamine + Phosphatidylserine
1413. L-Serine <-> Pyruvate + NH3
   diaminopropionate ammonia-lyase (EC 4.3.1.15): Escherichia coli ygeX (P66899); Salmonella typhimurium dpaL (P40817)
   L-serine ammonia-lyase (EC 4.3.1.17): Delftia sp. dthadh (B2DFG5); Escherichia coli tdcB (P0AGF6); Homo sapiens SDS (P20132), SDSL (Q96GA7); Rattus norvegicus Sds (P09367); Schizosaccharomyces pombe sry1 (O59791)
   tryptophanase (EC 4.1.99.1): Proteus vulgaris tnaA (P28796)
   threonine synthase (EC 4.2.3.1): Escherichia coli thrC (P00934)
   activators (+): AMP; Reduced glutathione
   cofactors: Pyridoxal phosphate
1414. L-Serine <-> H2O + 2-Aminoacrylate
1415. L-Serine + CDP-1,2-diacylglycerol <-> CMP + Phosphatidylserine
1416. L-Serine + Sulfide <-> H2O + L-Cysteine
   cystathionine beta-synthase (EC 4.2.1.22): Aeropyrum pernix; Trypanosoma cruzi CBS5 (Q9BH24), CBS6 (Q9BKB2)
1417. L-Serine + Palmitoyl-CoA <-> Coenzyme A + CO2 + 3-Dehydro-D-sphinganine
   serine C-palmitoyltransferase (EC 2.3.1.50): Homo sapiens SPTLC1 (O15269), SPTLC2 (O15270), SPTSSA (Q969W0)
   inhibitors (-): L-Alanine
1418. L-Serine <-> D-Serine
   alanine racemase (EC 5.1.1.1): Geobacillus stearothermophilus alr (P10724); Streptomyces lavendulae
   serine racemase (EC 5.1.1.18): Homo sapiens SRR (Q9GZT4); Pyrococcus horikoshii PH0782 (O58478); Rattus norvegicus Srr (Q76EQ0)
   activators (+): ATP; Mg2+
   inhibitors (-): Malonate
   cofactors: Pyridoxal phosphate
1419. L-Serine + (3-Indolyl)-glycerol phosphate <-> H2O + L-Tryptophan + Glyceraldehyde 3-phosphate
   tryptophan synthase (EC 4.2.1.20): Thermotoga maritima
1420. NAD+ + 2 L-Cysteine <-> NADH + H+ + L-Cystine
1421. L-Cysteine + Sulfite <-> Hydrogen sulfide + L-Cysteate
1422. L-Cysteine <-> D-Cysteine
1423. L-Cysteine + Cyanide <-> Hydrogen sulfide + 3-Cyano-L-alanine
   cysteine synthase (EC 2.5.1.47): Caenorhabditis elegans cysl-3 (O01592), cysl-2 (O45679), cysl-1 (Q93244)
   L-3-cyanoalanine synthase (EC 4.4.1.9): Spinacia oleracea CYSK (P32260), Q00834, CYSC (Q43153)
   cofactors: Pyridoxal phosphate
1424. L-Cysteine + CTP + D-4'-Phosphopantothenate <-> Diphosphate + CMP + (R)-4'-Phosphopantothenoyl-L-cysteine
   phosphopantothenate---cysteine ligase (EC 6.3.2.5): Enterococcus faecalis; Escherichia coli coaBC (P0ABQ0)
   activators (+): Mg2+
   cofactors: Riboflavin-5-phosphate
1425. L-Cysteine + Cyanide <-> 3-Cyano-L-alanine + Sulfide
   L-3-cyanoalanine synthase (EC 4.4.1.9): Arabidopsis thaliana CYSC1 (Q9S757); Solanum tuberosum PCAS-1 (Q76MX2), PCS-2-1 (Q9FS26), PCS-1 (Q9FS27); Spinacia oleracea CYSK (P32260), Q00834, CYSC (Q43153)
   cofactors: Pyridoxal phosphate
1426. H2O + L-Cysteine <-> Pyruvate + NH3 + Hydrogen sulfide
   dimethylpropiothetin dethiomethylase (EC 4.4.1.3): Bacillus sp.; Streptococcus anginosus lcd (Q8L0M8); Streptococcus gordonii lcd (Q8G9F6); Streptococcus mutans; Streptococcus oralis lcd (Q8G9F7); Streptococcus salivarius; Streptococcus sobrinus lcd (Q8G9F5); Synechocystis sp. Q9ZHG9
   cystathionine gamma-lyase (EC 4.4.1.1): Arabidopsis thaliana DES1 (F4K5T2); Homo sapiens CTH (P32929); Streptococcus anginosus lcd (Q8L0M8); Treponema denticola megL (Q73KL7)
   L-cysteine desulfidase (EC 4.4.1.28): Nicotiana tabacum
   methionine gamma-lyase (EC 4.4.1.11): Entamoeba histolytica
   cofactors: Pyridoxal phosphate
1427. L-Cysteine + O2 <-> 3-Sulfino-L-alanine
   cysteine dioxygenase (EC 1.13.11.20): Arabidopsis thaliana PCO3 (Q1G3U6), PCO2 (Q8LGJ5), PCO1 (Q9LXG9), PCO5 (Q9LXT4), PCO4 (Q9SJI9); Bacillus cereus BC_2617 (Q81CX4); Bacillus subtilis cdoA (O32085); Rattus norvegicus Cdo1 (P21816); Streptomyces coelicolor SCO5772 (O50490), SCO3035 (Q9KZL0)
   activators (+): L-Ascorbate
   inhibitors (-): Cysteamine; D-Cysteine; S-Carboxyethyl-L-cysteine; S-Carboxymethyl-L-cysteine; S-Methyl-L-cysteine
   cofactors: Fe2+
1428. L-Citramalyl-CoA <-> Pyruvate + Acetyl-CoA
   malyl-CoA lyase (EC 4.1.3.24): Haloarcula marismortui aceB (Q5V0X0), citE1 (Q5V463)
   cofactors: Mg2+
1429. L-Citramalyl-CoA <-> H2O + Itaconyl-CoA
1430. Coenzyme A + Mesaconate <-> H2O + Mesaconyl-CoA
1431. S-Adenosyl-L-methionine + Precorrin 4 <-> S-Adenosyl-L-homocysteine + Precorrin 5
1432. H2O + NADP+ + 3,4-Dihydroxymandelaldehyde <-> H+ + NADPH + 3,4-Dihydroxymandelate
1433. NAD+ + H2O + 3,4-Dihydroxymandelaldehyde <-> NADH + H+ + 3,4-Dihydroxymandelate
1434. NAD+ + 17alpha-Hydroxypregnenolone <-> NADH + H+ + 17alpha-Hydroxyprogesterone
1435. Gibberellin A4 <-> Gibberellin A1
1436. D-Xylonate <-> H2O + 2-Dehydro-3-deoxy-D-xylonate
   xylonate dehydratase (EC 4.2.1.82): Halobacterium volcanii
1437. H2O + Phosphoribosyl-AMP <-> 5-(5-Phospho-D-ribosylaminoformimino)-1-(5-phosphoribosyl)-imidazole-4-carboxamide
1438. H2O + Adenosine 3'-phosphate <-> Phosphate + Adenosine
   acid phosphatase (EC 3.1.3.2): Escherichia coli; Lupinus luteus
   nucleotidase (EC 3.1.3.31): Rattus norvegicus
   inositol-phosphate phosphatase (EC 3.1.3.25): Lilium longiflorum
   Phosphoric monoester hydrolases (EC 3.1.3): Escherichia coli cca (P06961)
   pseudouridine 5'-phosphatase (EC 3.1.3.96): Homo sapiens PUDP (Q08623)
   3'-nucleotidase (EC 3.1.3.6): Escherichia coli
   activators (+): Ni2+
   cofactors: Mg2+
1439. H2O + 2,3,4,5-Tetrahydropyridine-2-carboxylate <-> L-2-Aminoadipate 6-semialdehyde
1440. H2O + Prostaglandin I2 <-> 6-Keto-prostaglandin F1alpha
1441. Prostaglandin D2 <-> H2O + Prostaglandin J2
1442. H2O + Thromboxane A2 <-> Thromboxane B2
1443. NADP+ + Coenzyme A + Coniferaldehyde <-> H+ + NADPH + Feruloyl-CoA
   cinnamoyl-CoA reductase (EC 1.2.1.44): Arabidopsis thaliana CCR1 (Q9S9N9), CCR2 (Q9SAH9)
   inhibitors (-): 3,4-Dimethoxycinnamoyl-N-acetylcysteamine ethoxy phosphine oxide; 4-Coumaroyl-N-acetylcysteamine ethoxy phosphine oxide; 4-Methoxycinnamoyl-N-acetylcysteamine ethoxy phosphine oxide; Feruloyl-N-acetylcysteamine ethoxy phosphine oxide; Sinapoyl-N-acetylcysteamine ethoxy phosphine oxide
1444. H+ + NADPH + O2 + Coniferaldehyde <-> H2O + NADP+ + 5-Hydroxyconiferaldehyde
1445. H2O + O2 + Sulfite <-> Sulfate + H2O2
1446. S-Adenosyl-L-methionine + L-Homocysteine <-> L-Methionine + S-Adenosyl-L-homocysteine
   homocysteine S-methyltransferase (EC 2.1.1.10): Arabidopsis thaliana HMT-2 (Q9M1W4), HMT-1 (Q9SDL7); Escherichia coli mmuM (Q47690)
1447. L-Homocysteine + Betaine <-> L-Methionine + N,N-Dimethylglycine
   betaine---homocysteine S-methyltransferase (EC 2.1.1.5): Homo sapiens BHMT (Q93088)
   inhibitors (-): 3,3-Dimethylbutanoate; Isovaleric acid
1448. H2O + L-Homocysteine <-> NH3 + 2-Oxobutyrate + Hydrogen sulfide
   cystathionine gamma-lyase (EC 4.4.1.1): Homo sapiens CTH (P32929)
   homocysteine desulfhydrase (EC 4.4.1.2): Bacillus subtilis mccB (O05394)
   cofactors: Pyridoxal phosphate
1449. H2O + Oxidized thioredoxin + dCTP <-> CTP + Reduced thioredoxin
   ribonucleoside-triphosphate reductase (EC 1.17.4.2): Euglena gracilis rnr (Q2PDF6); Lactobacillus leichmannii rtpR (Q59490); Lactococcus lactis subsp. cremoris Q9ZAX5, nrdD (Q9ZAX6)
   activators (+): ATP; dATP; dGTP
   inhibitors (-): dTTP
   cofactors: Coenzyme B12
1450. H2O + Oxidized thioredoxin + dUDP <-> UDP + Reduced thioredoxin
1451. H2O + Oxidized thioredoxin + dCDP <-> CDP + Reduced thioredoxin
   ribonucleoside-triphosphate reductase (EC 1.17.4.2): Escherichia coli nrdD (P28903); Lactobacillus leichmannii
1452. H2O + Oxidized thioredoxin + dGTP <-> GTP + Reduced thioredoxin
   ribonucleoside-triphosphate reductase (EC 1.17.4.2): Lactobacillus leichmannii rtpR (Q59490); Lactococcus lactis subsp. cremoris Q9ZAX5, nrdD (Q9ZAX6)
   activators (+): dTTP
   inhibitors (-): 2'-Deoxy-5'-deoxyadenosylcobalamin
   cofactors: Coenzyme B12; alpha-(Adenosyl)-deoxyadenosylcobamide; alpha-(Benzimidazolyl)-5'-deoxyadenosylcobamide
1453. H2O + Oxidized thioredoxin + dUTP <-> UTP + Reduced thioredoxin
1454. H2O + Oxidized thioredoxin + dGDP <-> GDP + Reduced thioredoxin
1455. H2O + dATP + Oxidized thioredoxin <-> ATP + Reduced thioredoxin
   ribonucleoside-triphosphate reductase (EC 1.17.4.2): Euglena gracilis rnr (Q2PDF6); Lactobacillus leichmannii rtpR (Q59490); Lactococcus lactis subsp. cremoris Q9ZAX5, nrdD (Q9ZAX6)
   activators (+): ATP; dGTP
   inhibitors (-): N1-Methyl-5'-deoxyadenosylcobalamin; dATP; dTTP
   cofactors: 2'-Deoxy-5'-deoxyadenosylcobalamin; 3-Iso-5'-deoxyadenosylcobalamin; Coenzyme B12; N10-Deaza-5'-deoxyadenosylcobalamin; N10-Dimethyl-5'-deoxyadenosylcobalamin; N10-Methyl-5'-deoxyadenosylcobalamin; N7-Deaza-5'-deoxyadenosylcobalamin
1456. H2O + dADP + Oxidized thioredoxin <-> ADP + Reduced thioredoxin
1457. ATP + 5-(2-Hydroxyethyl)-4-methylthiazole <-> ADP + 4-Methyl-5-(2-phosphoethyl)-thiazole
1458. H2O + O2 + Thiamine aldehyde <-> H2O2 + Thiamine acetic acid
1459. ATP + Thiamine monophosphate <-> ADP + Thiamine diphosphate
   dTMP kinase (EC 2.7.4.9): Homo sapiens DTYMK (P23919); Mus musculus Dtymk (P97930); Rattus norvegicus
1460. H2O + Thiamine diphosphate <-> Phosphate + Thiamine monophosphate
1461. ATP + Thiamine diphosphate <-> ADP + Thiamine triphosphate
1462. 2-Succinylbenzoyl-CoA <-> H2O + 1,4-Dihydroxy-2-naphthoyl-CoA
1463. ATP + Biotin <-> Diphosphate + Biotinyl-5'-AMP
1464. S-Adenosyl-L-methionine + Daidzein <-> S-Adenosyl-L-homocysteine + Formononetin
1465. Glycerone phosphate <-> Phosphate + Methylglyoxal
   methylglyoxal synthase (EC 4.2.3.3): Escherichia coli mgsA (P0A731)
   activators (+): 2-Phosphoglycolate
   inhibitors (-): 2-Phosphoglycolate; Diphosphate; Phosphoglycolohydroxamate
1466. NAD+ + H2O + D-Erythrose 4-phosphate <-> NADH + H+ + 4-Phospho-D-erythronate
   erythrose-4-phosphate dehydrogenase (EC 1.2.1.72): Escherichia coli epd (P0A9B6); Geobacillus stearothermophilus gap (P00362)
1467. Sedoheptulose 7-phosphate <-> D-Glycero-D-manno-heptose 7-phosphate
1468. D-Glyceraldehyde 3-phosphate + Sedoheptulose 7-phosphate <-> D-Ribose 5-phosphate + D-Xylulose 5-phosphate
   transketolase (EC 2.2.1.1): Homo sapiens TKT (P29401); Rhodobacter sphaeroides; Saccharomyces cerevisiae TKL1 (P23254), TKL2 (P33315)
   (EC -): Zea mays
   cofactors: Thiamine diphosphate
1469. 7,8-Dihydroneopterin <-> Glycolaldehyde + 2-Amino-4-hydroxy-6-hydroxymethyl-7,8-dihydropteridine
   dihydroneopterin aldolase (EC 4.1.2.25): Escherichia coli folB (P0AC16); Haemophilus influenzae folB (P46362); Pneumocystis carinii fol1 (P29251)
1470. Phosphate + 7,8-Dihydroneopterin <-> H2O + Dihydroneopterin phosphate
1471. O2 + 3,4,6-Trichlorocatechol <-> 2,3,5-Trichloro-cis,cis-muconate
1472. L-Histidine + S-Adenosyl-L-methionine <-> S-Adenosyl-L-homocysteine + N(pai)-Methyl-L-histidine
1473. S-Adenosyl-L-methionine + Theobromine <-> S-Adenosyl-L-homocysteine + Caffeine
   caffeine synthase (EC 2.1.1.160): Camellia sinensis; Coffea arabica
1474. S-Adenosyl-L-methionine + Xanthosine <-> S-Adenosyl-L-homocysteine + 7-Methylxanthosine
   7-methylxanthosine synthase (EC 2.1.1.158): Coffea arabica XMT1 (Q9AVK0)
1475. S-Adenosyl-L-methionine + N-Methyltyramine <-> S-Adenosyl-L-homocysteine + Hordenine
1476. S-Adenosyl-L-methionine + Dopamine <-> S-Adenosyl-L-homocysteine + 3-Methoxytyramine
1477. S-Adenosyl-L-methionine + 3,4-Dihydroxymandelate <-> S-Adenosyl-L-homocysteine + 3-Methoxy-4-hydroxymandelate
1478. S-Adenosyl-L-methionine + (S)-Norcoclaurine <-> S-Adenosyl-L-homocysteine + (S)-Coclaurine
1479. 2 S-Adenosyl-L-methionine + dTDP-3-amino-3,4,6-trideoxy-D-glucose <-> 2 S-Adenosyl-L-homocysteine + dTDP-D-desosamine
1480. 2 S-Adenosyl-L-methionine + dTDP-3-amino-3,6-dideoxy-D-glucose <-> 2 H+ + 2 S-Adenosyl-L-homocysteine + dTDP-D-mycaminose
1481. S-Adenosyl-L-methionine + 5-Hydroxyferuloyl-CoA <-> S-Adenosyl-L-homocysteine + Sinapoyl-CoA
   caffeoyl-CoA O-methyltransferase (EC 2.1.1.104): Triticum aestivum OMT2 (Q38J50)
1482. S-Adenosyl-L-methionine + Indolepyruvate <-> S-Adenosyl-L-homocysteine + 3-Methylindolepyruvate
1483. S-Adenosyl-L-methionine + 5-Hydroxyconiferaldehyde <-> S-Adenosyl-L-homocysteine + Sinapoyl aldehyde
   caffeate O-methyltransferase (EC 2.1.1.68): Triticum aestivum OMT2 (Q38J50)
1484. 2 S-Adenosyl-L-methionine + Coproporphyrinogen III <-> 2 L-Methionine + 2 CO2 + 2 5'-Deoxyadenosine + Protoporphyrinogen IX
1485. S-Adenosyl-L-methionine + Phosphatidyl-N-dimethylethanolamine <-> S-Adenosyl-L-homocysteine + Phosphatidylcholine
   phosphatidyl-N-methylethanolamine N-methyltransferase (EC 2.1.1.71): Rattus norvegicus
1486. S-Adenosyl-L-methionine + Histamine <-> S-Adenosyl-L-homocysteine + N-Methylhistamine
   histamine N-methyltransferase (EC 2.1.1.8): Homo sapiens HNMT (P50135); Mus musculus Hnmt (Q91VF2); Rattus rattus Hnmt (Q01984)
   inhibitors (-): Amodiaquine; SK&F 91488
1487. S-Adenosyl-L-methionine + Phosphatidyl-N-methylethanolamine <-> S-Adenosyl-L-homocysteine + Phosphatidyl-N-dimethylethanolamine
   phosphatidyl-N-methylethanolamine N-methyltransferase (EC 2.1.1.71): Rattus norvegicus
   phosphoethanolamine N-methyltransferase (EC 2.1.1.103): Caenorhabditis elegans pmt-2 (Q22993)
1488. S-Adenosyl-L-methionine <-> CO2 + S-Adenosylmethioninamine
   adenosylmethionine decarboxylase (EC 4.1.1.50): Arabidopsis thaliana SAMDC1 (Q96286); Brassica rapa subsp. pekinensis; Catharanthus roseus SAMDC (Q42679); Escherichia coli speD (P0A7F6); Homo sapiens AMD1 (P17707); Mammalia; Methanocaldococcus jannaschii speH (Q57763); Sulfolobus solfataricus speH (Q9UWY8); Trypanosoma brucei brucei P50244; Trypanosoma cruzi O76240
   arginine decarboxylase (EC 4.1.1.19): Glycine max
   activators (+): Putrescine
   inhibitors (-): Ethylglyoxal bis(guanylhydrazone); Methylglyoxal bis(guanylhydrazone); S-(5'-Deoxy-5'-adenosyl)-1-ammonio-4-(methylsulfonio)-2-cyclopentene; Spermine
   cofactors: Putrescine; Pyruvate
1489. S-Adenosyl-L-methionine + 3,4-Dihydroxyphenylacetate <-> S-Adenosyl-L-homocysteine + Homovanillate
1490. S-Adenosyl-L-methionine + L-Olivosyl-oleandolide <-> S-Adenosyl-L-homocysteine + L-Oleandrosyl-oleandolide
1491. S-Adenosyl-L-methionine + Cycloartenol <-> S-Adenosyl-L-homocysteine + 24-Methylenecycloartanol
   sterol 24-C-methyltransferase (EC 2.1.1.41): Glycine max Q43445
   cycloartenol 24-C-methyltransferase (EC 2.1.1.142): Glycine max Q43445
   inhibitors (-): 24beta-Methylcycloartanol; 25-Azacycloartanol; Cyclobranol; Cyclolaudenol; Sitosterol
1492. S-Adenosyl-L-methionine + Protein N6-methyl-L-lysine <-> S-Adenosyl-L-homocysteine + Protein N6,N6-dimethyl-L-lysine
1493. S-Adenosyl-L-methionine + Protein N6,N6-dimethyl-L-lysine <-> S-Adenosyl-L-homocysteine + Protein N6,N6,N6-trimethyl-L-lysine
1494. S-Adenosyl-L-methionine + Guanidinoacetate <-> S-Adenosyl-L-homocysteine + Creatine
   guanidinoacetate N-methyltransferase (EC 2.1.1.2): Rattus norvegicus Gamt (P10868)
   inhibitors (-): Sinefungin
1495. S-Adenosyl-L-methionine <-> 5'-Deoxy-5'-(methylthio)adenosine + 1-Aminocyclopropane-1-carboxylate
   1-aminocyclopropane-1-carboxylate synthase (EC 4.4.1.14): Arabidopsis thaliana ACS2 (Q06402), ACS5 (Q37001), ACS4 (Q43309), ACS9 (Q9M2Y8), ACS11 (Q9S9U6), ACS6 (Q9SAR0), ACS7 (Q9STR4), ACS8 (Q9T065); Malus domestica ACS-1 (P37821); Pichia pastoris; Vigna radiata ACS5 (Q01912)
   inhibitors (-): Aminoethoxyvinylglycine; Sinefungin
   cofactors: Pyridoxal phosphate
1496. S-Adenosyl-L-methionine + Putrescine <-> S-Adenosyl-L-homocysteine + N-Methylputrescine
   putrescine N-methyltransferase (EC 2.1.1.53): Calystegia sepium; Datura innoxia; Datura stramonium PMT (Q70EW6); Hyoscyamus niger HnPMT (Q9XJ41); Physalis divaricata; Solanum dulcamara pmt (B1VK31); Solanum lycopersicum pmt (Q2KTH4)
1497. S-Adenosyl-L-methionine + N-Acetyl-O-demethylpuromycin <-> S-Adenosyl-L-homocysteine + N-Acetylpuromycin
1498. S-Adenosyl-L-methionine + N-Acetylserotonin <-> S-Adenosyl-L-homocysteine + Melatonin
   acetylserotonin O-methyltransferase (EC 2.1.1.4): Oryza sativa
1499. Phosphate + Diphosphate + S-Adenosyl-L-methionine <-> ATP + H2O + L-Methionine
   methionine adenosyltransferase (EC 2.5.1.6): Bacillus subtilis metK (P54419); Escherichia coli metK (P0A817); Mammalia; Rattus norvegicus Mat2a (P18298)
   activators (+): Cs+; K+; Li+; Mg2+; NH4+; Na+; TI+
   inhibitors (-): Adenylyl imidodiphosphate; S-Carbamylcysteine; Triphosphate
   cofactors: Mg2+
1500. S-Adenosyl-L-methionine + Tyramine <-> S-Adenosyl-L-homocysteine + N-Methyltyramine
1501. S-Adenosyl-L-methionine + Carnosine <-> S-Adenosyl-L-homocysteine + beta-Alanyl-N(pai)-methyl-L-histidine
   carnosine N-methyltransferase (EC 2.1.1.22): Gallus gallus CARNMT1 (F1N9S8); Homo sapiens CARNMT1 (Q8N4J0); Rattus norvegicus Carnmt1 (Q5BJZ6); Saccharomyces cerevisiae YNL092W (P53934)
1502. S-Adenosyl-L-methionine + 5-Hydroxyferulate <-> S-Adenosyl-L-homocysteine + Sinapate
   tricetin 3',4',5'-O-trimethyltransferase (EC 2.1.1.169): Triticum aestivum OMT2 (Q38J50)
1503. S-Adenosyl-L-methionine + 8-Amino-7-oxononanoate <-> 7,8-Diaminononanoate + S-Adenosyl-4-methylthio-2-oxobutanoate
   adenosylmethionine---8-amino-7-oxononanoate transaminase (EC 2.6.1.62): Escherichia coli bioA (P12995); Mycobacterium tuberculosis bioA (P9WQ81)
   inhibitors (-): 4-(4c-Aminocyclohexa-2,5-dien-1r-yl)propanol; 7-Amino-8-oxononanoate; Adenine; Adenosine; Amiclenomycin; S-Adenosyl-L-(2-hydroxy-4-methylthio)butanoate; S-Adenosyl-L-ethionine
   cofactors: Pyridoxal phosphate; Pyridoxamine phosphate
1504. S-Adenosyl-L-methionine + L-Adrenaline <-> S-Adenosyl-L-homocysteine + L-Metanephrine
   catechol O-methyltransferase (EC 2.1.1.6): Mus musculus Tomt (A1Y9I9), Comt (O88587); Rattus norvegicus Comt (P22734)
   inhibitors (-): BIA 3-335; Iodoacetic acid; p-Chloromercuribenzoate
   cofactors: Mg2+
1505. S-Adenosyl-L-methionine + 3,4-Dihydroxyphenylacetate <-> S-Adenosyl-L-homocysteine + 3-Methoxy-4-hydroxyphenylacetate
1506. S-Adenosyl-L-methionine + Phosphatidylethanolamine <-> S-Adenosyl-L-homocysteine + Phosphatidyl-N-methylethanolamine
   phosphatidylethanolamine N-methyltransferase (EC 2.1.1.17): Ricinus communis
1507. S-Adenosyl-L-methionine + N,N-Dimethylglycine <-> S-Adenosyl-L-homocysteine + Betaine
1508. S-Adenosyl-L-methionine + Desmethyldescarbamoylnovobiocin <-> S-Adenosyl-L-homocysteine + Descarbamoylnovobiocin
1509. 2 S-Adenosyl-L-methionine + Uroporphyrinogen III <-> 2 S-Adenosyl-L-homocysteine + Precorrin 2
   uroporphyrinogen-III C-methyltransferase (EC 2.1.1.107): Methanobacterium ivanovii cobA (P29564)
1510. S-Adenosyl-L-methionine + Macrocin <-> S-Adenosyl-L-homocysteine + Tylosin
1511. S-Adenosyl-L-methionine + Sterigmatocystin <-> S-Adenosyl-L-homocysteine + 7-O-Methylsterigmatocystin
1512. ATP + Glycerol <-> ADP + sn-Glycerol 3-phosphate
   glycerol kinase (EC 2.7.1.30): Arabidopsis thaliana GLPK (Q9M8L4); Candida vini; Cucumis sativus A0A0A0KA32; Enterococcus faecalis glpK (O34154); Plasmodium falciparum; Trypanosoma brucei
   cofactors: Mg2+
1513. NAD+ + Glycerol <-> NADH + H+ + Dihydroxyacetone
   glycerol dehydrogenase (EC 1.1.1.6): Citrobacter freundii dhaD (P45511); Clostridium butyricum dhaD1 (Q840D8); Escherichia coli gldA (P0A9S5); Geobacillus stearothermophilus gldA (P32816)
   L-iditol 2-dehydrogenase (EC 1.1.1.14): Ovis aries SORD (P07846)
   activators (+): NH4+
   inhibitors (-): Ca2+; Pyridoxal phosphate
   cofactors: Zn2+
1514. NADP+ + Glycerol <-> H+ + NADPH + Dihydroxyacetone
   L-xylulose reductase (EC 1.1.1.10): Cavia porcellus DCXR (Q920N9); Homo sapiens DCXR (Q7Z4W1); Mesocricetus auratus DCXR (Q91XV4); Mus musculus Dcxr (Q91X52); Rattus norvegicus Dcxr (Q920P0)
   glycerol dehydrogenase (NADP+) (EC 1.1.1.72): Trichoderma reesei gld1 (Q0GYU5)
   glycerol 2-dehydrogenase (NADP+) (EC 1.1.1.156): Trichoderma reesei gld2 (Q0GYU4)
   aldehyde reductase (EC 1.1.1.21): Homo sapiens AKR1B1 (P15121)
   alcohol dehydrogenase (NADP+) (EC 1.1.1.2): Homo sapiens AKR1A1 (P14550)
   alcohol dehydrogenase (EC 1.1.1.1): Pyrococcus furiosus adhA (O73949)
   trans-1,2-dihydrobenzene-1,2-diol dehydrogenase (EC 1.3.1.20): Canis familiaris DHDH (Q9TV68); Macaca fuscata
1515. H2O + N-Formimino-L-glutamate <-> L-Glutamate + Formamide
1516. H2O + N-Formimino-L-glutamate <-> NH3 + N-Formyl-L-glutamate
   formimidoylglutamate deiminase (EC 3.5.3.13): Pseudomonas aeruginosa hutF (Q9HU77)
   cofactors: Cd2+; Cu2+; Ni2+; Zn2+
1517. H2O + N-Formyl-L-glutamate <-> L-Glutamate + Formate
1518. H2O + 5,10-Methenyltetrahydrofolate <-> H+ + 10-Formyltetrahydrofolate
   methenyltetrahydrofolate cyclohydrolase (EC 3.5.4.9): Oryctolagus cuniculus; Photobacterium phosphoreum folD (P51696); Sus scrofa
   inhibitors (-): ATP; Folate; NAD+; NADP+
1519. H2O + 5,10-Methenyltetrahydrofolate + 5'-Phosphoribosylglycinamide <-> 5,6,7,8-Tetrahydrofolate + 5'-Phosphoribosyl-N-formylglycinamide
1520. H2O + D-Arabinono-1,4-lactone <-> D-Arabinonate
1521. H2O + N-Carbamoyl-L-aspartate <-> L-Aspartate + CO2 + NH3
1522. 2-Amino-3-oxo-4-phosphonooxybutyrate <-> CO2 + 3-Amino-2-oxopropyl phosphate
1523. H+ + NADPH + O2 + 5-O-beta-D-Mycaminosyltylactone <-> H2O + NADP+ + 5-O-beta-D-Mycaminosyltylonolide
1524. H2O + Cytidine 3'-phosphate <-> Phosphate + Cytidine
   acid phosphatase (EC 3.1.3.2): Escherichia coli aphA (P0AE22)
   3'-nucleotidase (EC 3.1.3.6): Escherichia coli
1525. UDPgalactose + 5-Hydroxy-L-lysine <-> UDP + Procollagen 5-(D-galactosyl)-L-lysine
1526. UDP-D-galactose + 5-Hydroxy-L-lysine <-> UDP + Procollagen 5-(D-galactosyloxy)-L-lysine
1527. GTP + 5-Hydroxy-L-lysine <-> GDP + 5-Phosphonooxy-L-lysine
   hydroxylysine kinase (EC 2.7.1.81): Homo sapiens HYKK (A2RU49); Rattus norvegicus
   cofactors: Mg2+
1528. O2 + 1,2-Dihydroxy-5-(methylthio)pent-1-en-3-one <-> Formate + 4-Methylthio-2-oxobutanoate
1529. O2 + 1,2-Dihydroxy-5-(methylthio)pent-1-en-3-one <-> Formate + Carbon monoxide + 3-(Methylthio)propionic acid
1530. H2O + 2-Hydroxy-3-keto-5-methylthiopentenyl-1-phosphate <-> Phosphate + 1,2-Dihydroxy-5-(methylthio)pent-1-en-3-one
1531. NAD+ + Reduced FMN <-> NADH + H+ + Riboflavin-5-phosphate
   FMN reductase [NAD(P)H] (EC 1.5.1.39): Bacillus subtilis nfrA2 (P94424); Paracoccus denitrificans ferA (P84468)
   With NAD(+) or NADP(+) as acceptor (EC 1.5.1): Escherichia coli hpaC (Q57501); Thermus thermophilus
   With NADH or NADPH as one donor, and incorporation of one atom of oxygen (EC 1.14.13): Pseudomonas sp. O50215
   flavin reductase (NADPH) (EC 1.5.1.30): Bacillus subtilis azr (O07529)
   phenol 2-monooxygenase (EC 1.14.13.7): Bacillus thermoglucosidasius pheA2 (Q9LAG2)
   flavin reductase (NADH) (EC 1.5.1.36): Acinetobacter baylyi tgnA (Q6F9F5)
1532. NADP+ + Reduced FMN <-> H+ + NADPH + Riboflavin-5-phosphate
   With NAD(+) or NADP(+) as acceptor (EC 1.5.1): Escherichia coli hpaC (Q57501)
   flavin reductase (NADPH) (EC 1.5.1.30): Bacillus subtilis azr (O07529); Homo sapiens BLVRB (P30043)
   FMN reductase (NADPH) (EC 1.5.1.38): Bacillus subtilis nfrA1 (P39605); Vibrio harveyi frp (Q56691)
   FMN reductase [NAD(P)H] (EC 1.5.1.39): Bacillus subtilis nfrA2 (P94424)
   inhibitors (-): Cibacron Marine; Lumichrome; Mesobiliverdin-XIIIalpha
1533. Uracil + D-Ribose 5-phosphate <-> H2O + Pseudouridine 5'-phosphate
   pseudouridylate synthase (EC 4.2.1.70): Escherichia coli psuG (P33025)
   cofactors: Mn2+
1534. H2O + N-Carbamoyl-beta-alanine <-> CO2 + NH3 + beta-Alanine
   beta-ureidopropionase (EC 3.5.1.6): Arabidopsis thaliana PYD3 (Q8H183); Homo sapiens UPB1 (Q9UBR1); Rattus norvegicus Upb1 (Q03248); Zea mays B4FSZ8
   inhibitors (-): (R)-2-Phenylpropionic acid; (RS)-2-(2,6-Dinitrophenoxy)-propionic acid; (RS)-2-Benzylpropionic acid; (S)-2-Phenylpropionic acid; 5-Aminolevulinate; Butanoate; Cyclopropane carboxylic acid; Isobutanoate; Phenylpropanoate; Propanoate
1535. 4-(1-D-Ribitylamino)-5-amino-2,6-dihydroxypyrimidine + 3,4-Dihydroxy-2-butanone 4-phosphate <-> Phosphate + 2 H2O + 6,7-Dimethyl-8-(1-D-ribityl)lumazine
   6,7-dimethyl-8-ribityllumazine synthase (EC 2.5.1.78): Aquifex aeolicus ribH (O66529); Escherichia coli ribE (P61714); Methanocaldococcus jannaschii ribH (Q57751); Saccharomyces cerevisiae RIB4 (P50861); Schizosaccharomyces pombe rib4 (Q9UUB1)
   inhibitors (-): Riboflavin
1536. H2O + Uridine 3'-phosphate <-> Phosphate + Uridine
   acid phosphatase (EC 3.1.3.2): Escherichia coli; Lupinus luteus
   nucleotidase (EC 3.1.3.31): Homo sapiens; Rattus norvegicus
   activators (+): Mg2+
1537. H2O + Acetoacetyl-CoA <-> Coenzyme A + Acetoacetate
1538. (R)-3-Hydroxybutanoyl-CoA <-> H2O + Crotonoyl-CoA
   enoyl-CoA hydratase 2 (EC 4.2.1.119): Aeromonas caviae phaJ (O32472); Rhodospirillum rubrum phaJ (Q2RQ36)
1539. NADP+ + (R)-3-Hydroxybutanoyl-CoA <-> H+ + NADPH + Acetoacetyl-CoA
   acetoacetyl-CoA reductase (EC 1.1.1.36): Mycobacterium smegmatis mabA (P71534)
   3-oxoacyl-[acyl-carrier-protein] reductase (EC 1.1.1.100): Spinacia oleracea
1540. Precorrin 8X <-> Hydrogenobyrinate
   precorrin-8X methylmutase (EC 5.4.99.61): Pseudomonas denitrificans cobH (P21638)
1541. ATP + NH3 + XMP <-> Diphosphate + AMP + GMP
   GMP synthase (glutamine-hydrolysing) (EC 6.3.5.2): Rattus norvegicus
1542. Diphosphate + XMP <-> 5-Phospho-alpha-D-ribose 1-diphosphate + Xanthine
   hypoxanthine phosphoribosyltransferase (EC 2.4.2.8): Homo sapiens
   xanthine phosphoribosyltransferase (EC 2.4.2.22): Enterococcus faecalis xpt (Q831Y0); Escherichia coli gpt (P0A9M5)
   inhibitors (-): 2,4-Dihydroxypteridine; 2,4-Dihydroxypyrido[3,2-d]pyrimidine; 2,6-Dithioxanthine; 2-Hydroxy-6-methylthiopurine; 2-Thioxanthine; 3-Methylxanthine; 4,6-Dihydroxypyrazolo[3,4-d]pyrimidine; 4-Mercapto-6-hydroxypyrazolo[3,4-d]pyrimidine; 5,7-Dihydroxy(1,2,5)thiadiazolo[3,4-d]pyrimidine; 5,7-Dihydroxy-v-triazolo[4,5-d]pyrimidine; 5,7-Dihydroxypyrazolo[4,3-d]pyrimidine; 6-Thioxanthine; 8-Mercaptoxanthine; Orotate
   cofactors: Mg2+
1543. H2O + XMP <-> Phosphate + Xanthosine
   5'-nucleotidase (EC 3.1.3.5): Homo sapiens; Rattus norvegicus
1544. H2O + XTP <-> Diphosphate + XMP
   nucleoside-triphosphate diphosphatase (EC 3.6.1.9): Homo sapiens ITPA (Q9BY32); Methanocaldococcus jannaschii MJ0226 (Q57679)
1545. ATP + Coenzyme A + Adipate <-> Diphosphate + AMP + Adipyl-CoA
1546. ATP + Coenzyme A + Benzoate <-> Diphosphate + AMP + Benzoyl-CoA
   benzoate---CoA ligase (EC 6.2.1.25): Rhodopseudomonas palustris hbaA (Q53005)
   butyrate---CoA ligase (EC 6.2.1.2): Homo sapiens ACSM2B (Q68CK6)
   4-chlorobenzoate---CoA ligase (EC 6.2.1.33): Pseudomonas sp.
   cofactors: Mg2+
1547. H+ + NADPH + O2 + Benzoate <-> H2O + NADP+ + 4-Hydroxybenzoate
   benzoate 4-monooxygenase (EC 1.14.14.92): Aspergillus niger bphA (A2QTW5)
1548. H2O + Sphingosine 1-phosphate <-> Phosphate + Sphingosine
   lipid-phosphate phosphatase (EC 3.1.3.76): Homo sapiens EPHX2 (P34913)
   cofactors: Mg2+
1549. CO2 + 4-Methyl-2-oxopentanoate <-> 3-Carboxy-4-methyl-2-oxopentanoate
1550. ATP + L-Xylulose <-> ADP + L-Xylulose 1-phosphate
1551. ATP + L-Xylulose <-> ADP + L-Xylulose 5-phosphate
1552. ATP + L-Arabinose <-> ADP + beta-L-Arabinose 1-phosphate
1553. L-Arabinose <-> L-Ribulose
   L-arabinose isomerase (EC 5.3.1.4): Alicyclobacillus acidocaldarius araA (Q2VMT2); Bacillus halodurans araA (Q9KBQ2); Geobacillus stearothermophilus araA (Q9S467); Lactobacillus plantarum araA (A9J246); Lactobacillus sakei araA (Q38UH2); Thermotoga maritima araA (Q9WYB3); Thermotoga neapolitana araA (Q8RMB9)
   xylose isomerase (EC 5.3.1.5): Actinoplanes missouriensis; Arthrobacter sp.
   activators (+): Co2+; Mg2+; Mn2+
   cofactors: Co2+; Mn2+
1554. NAD+ + L-Arabinose <-> NADH + H+ + L-Arabinono-1,4-lactone
   L-arabinose 1-dehydrogenase [NAD(P)+] (EC 1.1.1.376): Azospirillum brasilense araA (Q53TZ2)
   D-xylose 1-dehydrogenase (EC 1.1.1.175): Caulobacter vibrioides xylB (B8H1Z0)
1555. ATP + L-Ribulose <-> ADP + L-Ribulose 5-phosphate
1556. O2 + Phenanthrene-3,4-diol <-> 2-Hydroxy-2H-benzo[h]chromene-2-carboxylate
1557. UDP-D-glucose + Dolichyl phosphate <-> UDP + Dolichyl beta-D-glucosyl phosphate
1558. GDP-D-mannose + Dolichyl phosphate <-> GDP + Dolichyl phosphate D-mannose
1559. GDPmannose + Dolichyl phosphate <-> GDP + Dolichyl phosphate D-mannose
   dolichyl-phosphate beta-D-mannosyltransferase (EC 2.4.1.83): Saccharomyces cerevisiae DPM1 (P14020)
1560. UDPglucose + Dolichyl phosphate <-> UDP + Dolichyl beta-D-glucosyl phosphate
   dolichyl-phosphate beta-glucosyltransferase (EC 2.4.1.117): Homo sapiens ALG5 (Q9Y673)
   inhibitors (-): Uridine
1561. H2O + Dolichyl phosphate <-> Phosphate + Dolichol
1562. NAD+ + Tetradecanoyl-[acp] <-> NADH + H+ + trans-Tetradec-2-enoyl-[acp]
1563. NADP+ + Tetradecanoyl-[acp] <-> H+ + NADPH + trans-Tetradec-2-enoyl-[acp]
1564. Malonyl-[acyl-carrier protein] + Tetradecanoyl-[acp] <-> CO2 + Holo-[acyl-carrier protein] + 3-Oxohexadecanoyl-[acp]
   beta-ketoacyl-acyl-carrier-protein synthase I (EC 2.3.1.41): Homo sapiens OXSM (Q9NWU1)
1565. H+ + NADPH + O2 + Narbomycin <-> H2O + NADP+ + Pikromycin
1566. NAD+ + Coenzyme A + Propanal <-> NADH + H+ + Propanoyl-CoA
   acetaldehyde dehydrogenase (acetylating) (EC 1.2.1.10): Burkholderia xenovorans LB400 bphI (P51015), bphJ (Q79AF6)
   propanal dehydrogenase (CoA-propanoylating) (EC 1.2.1.87): Burkholderia xenovorans bphI (P51015), bphJ (Q79AF6); Thermus thermophilus bphI (P51015), TTHB247 (Q53WH9), TTHB246 (Q53WI0)
   butanal dehydrogenase (EC 1.2.1.57): Clostridium acetobutylicum
1567. NAD+ + H2O + L-Lactaldehyde <-> NADH + H+ + L-Lactate
   lactaldehyde dehydrogenase (EC 1.2.1.22): Escherichia coli aldA (P25553); Saccharomyces cerevisiae
   aldehyde dehydrogenase (NAD+) (EC 1.2.1.3): Capra hircus
   activators (+): Reduced glutathione
1568. NADP+ + L-Lactaldehyde <-> H+ + NADPH + Methylglyoxal
   aldehyde reductase (EC 1.1.1.21): Homo sapiens AKR1B10 (O60218), AKR1B1 (P15121)
   methylglyoxal reductase (NADPH-dependent) (EC 1.1.1.283): Saccharomyces cerevisiae
1569. H2O + NADP+ + 3-Methylbenzaldehyde <-> H+ + NADPH + m-Methylbenzoate
1570. NAD+ + L-Histidinol <-> NADH + H+ + L-Histidinal
1571. ATP + D-Tagatose <-> ADP + D-Tagatose 6-phosphate
1572. 3-Oxopropanoate <-> H2O + Propynoate
1573. NADP+ + Coenzyme A + 3-Oxopropanoate <-> H+ + NADPH + Malonyl-CoA
1574. NADP+ + Coenzyme A + 3-Oxopropanoate <-> H+ + NADPH + CO2 + Acetyl-CoA
1575. NAD+ + Coenzyme A + 3-Oxopropanoate <-> NADH + H+ + CO2 + Acetyl-CoA
   malonate-semialdehyde dehydrogenase (acetylating) (EC 1.2.1.18): Prototheca zopfii; Rattus norvegicus Aldh6a1 (Q02253)
   methylmalonate-semialdehyde dehydrogenase (acylating) (EC 1.2.1.27): Bacillus subtilis iolA (P42412)
1576. 3-Oxopropanoate <-> CO2 + Acetaldehyde
1577. H+ + NADPH + 3-Oxopropanoate <-> NADP+ + 3-Hydroxypropanoate
   alcohol dehydrogenase (NADP+) (EC 1.1.1.2): Sus scrofa
   Succinic semialdehyde reductase (EC 1.1.1.n11): Metallosphaera sedula
1578. ATP + 1-Phosphatidyl-D-myo-inositol 4,5-bisphosphate <-> ADP + Phosphatidylinositol-3,4,5-trisphosphate
   phosphatidylinositol-4,5-bisphosphate 3-kinase (EC 2.7.1.153): Homo sapiens IPMK (Q8NFU5); Rattus norvegicus Ipmk (Q99NI4); Saccharomyces cerevisiae ARG82 (P07250)
1579. H2O + 1-Phosphatidyl-D-myo-inositol 4,5-bisphosphate <-> Phosphate + 1-Phosphatidyl-1D-myo-inositol 4-phosphate
   phosphoinositide 5-phosphatase (EC 3.1.3.36): Arabidopsis thaliana IP5P14 (Q9SKB7); Homo sapiens INPP5B (P32019); Oryctolagus cuniculus
   inositol-phosphate phosphatase (EC 3.1.3.25): Homo sapiens
   activators (+): Mg2+
   cofactors: Mg2+
1580. H2O + 1-Phosphatidyl-D-myo-inositol 4,5-bisphosphate <-> 1,2-Diacyl-sn-glycerol + D-myo-Inositol 1,4,5-trisphosphate
   phosphoinositide phospholipase C (EC 3.1.4.11): Bos taurus PLCB1 (P10894); Homo sapiens PLCB2 (Q00722), PLCD3 (Q8N3E9); Mammalia; Oryctolagus cuniculus; Rattus norvegicus Plcb1 (P10687), Plcd1 (P10688), RHOA (P61586), Plce1 (Q99P84)
   activators (+): 1,2-Diacyl-sn-glycerol 3-phosphate; Ca2+; RhoA
   cofactors: Ca2+
1581. NAD+ + meso-Tartrate <-> NADH + H+ + Dihydroxyfumarate
1582. Mandelonitrile <-> Benzaldehyde + Cyanide
   (R)-mandelonitrile lyase (EC 4.1.2.10): Arabidopsis thaliana HNL (Q9LFT6); Eriobotrya japonica B7VF77; Manihot esculenta HNL (P52705); Prunus ilicifolia subsp. lyonii; Prunus pedunculata; Prunus serotina MDL5 (O82435), MDL4 (O82784)
   (S)-hydroxynitrile lyase (EC 4.1.2.47): Baliospermum montanum bmhnl (D1MX73); Hevea brasiliensis HNL (P52704); Manihot esculenta HNL (P52705)
   hydroxymandelonitrile lyase (EC 4.1.2.11): Nicotiana tabacum SABP2 (Q6RYA0)
   inhibitors (-): FeCl3
   cofactors: FAD
1583. NAD+ + NH3 + 2-Oxoadipate <-> NADH + H+ + H2O + 2-Aminomuconate
1584. NADP+ + NH3 + 2-Oxoadipate <-> H+ + H2O + NADPH + 2-Aminomuconate
1585. NAD+ + Coenzyme A + 2-Oxoadipate <-> NADH + H+ + CO2 + Glutaryl-CoA
   dihydrolipoyl dehydrogenase (EC 1.2.4.2 2.3.1.61 1.8.1.4): Azotobacter vinelandii P18925, sucA (P20707), sucB (P20708)
1586. H2O + L-Galactono-1,4-lactone <-> L-Galactonate
   gluconolactonase (EC 3.1.1.17): Rattus norvegicus
1587. O2 + L-Galactono-1,4-lactone <-> L-Ascorbate + H2O2
1588. H2O + 2-Hydroxy-6-oxo-6-(2-hydroxyphenoxy)-hexa-2,4-dienoate <-> 2-Hydroxymuconate + Catechol
1589. H2O + O2 + Urate <-> H2O2 + 5-Hydroxyisourate
   factor-independent urate hydroxylase (EC 1.7.3.3): Arthrobacter globiformis uox (D0VWQ1); Bacillus subtilis pucL (O32141); Glycine max; Lysobacter sp. T-15
   inhibitors (-): NaCl; Xanthine
   cofactors: Cu2+
1590. D-Ribose 1-phosphate <-> D-Ribose 1,5-bisphosphate
1591. D-Ribose 1-phosphate <-> D-Ribose 5-phosphate
   phosphopentomutase (EC 5.4.2.7): Saccharomyces cerevisiae PGM1 (P33401), PGM2 (P37012), PRM15 (Q03262)
   cofactors: Mg2+
1592. H2O + NADP+ + p-Tolualdehyde <-> H+ + NADPH + Toluate
1593. H2O + Chitosan <-> Chitosan + D-Glucosaminide
   chitosanase (EC 3.2.1.132): Bacillus sp.; Streptomyces sp. csn (P33665)
1594. H2O + Pectate <-> Pectate + Digalacturonate
   polygalacturonase (EC 3.2.1.15): Gibberella fujikuroi PGA (Q07181)
1595. Pectate <-> Pectate + 4-(4-Deoxy-alpha-D-gluc-4-enuronosyl)-D-galacturonate
1596. H2O + Adenine <-> NH3 + Hypoxanthine
   adenine deaminase (EC 3.5.4.2): Aspergillus nidulans aah1 (Q8X1T6); Helicobacter pylori